Pathway figure: A hypothetical model illustrating the crosstalk between JA/ethylene and SA signaling pathways in regulating plant responses to different stress factors
Paper: The Oxylipin Pathway in Arabidopsis. Robert A. Creelman, et al. Arabidopsis Book. 2002;1:e0012. PMC3243350, F4
Automatic matches of the figure's words to Homo sapiens gene names (unchecked): SOCS1

Caption: A hypothetical model illustrating the crosstalk between JA/ethylene and SA signaling pathways in regulating plant responses to different stress factors. Possible interactions between JA and other signaling pathways along with the known modular switches that regulate the interaction are indicated in green.
